Ethanol (part 11 of 16)
Mus musculus, Comparative Toxicogenomics Database, MeSH D000431

- [Dietary Fats co-treated with Cholesterol, Dietary co-treated with Dietary Sucrose co-treated with Fructose co-treated with Ethanol] results in decreased expression of SOD1 protein (PMID 37271273)
- Ethanol promotes the reaction [Dietary Fats results in decreased expression of SOD1 protein] (PMID 25549548)
- Ethanol results in increased expression of and results in increased activity of SOD1 protein (PMID 23994065)
- [lard co-treated with Ethanol co-treated with High Fructose Corn Syrup] results in increased activity of SOD1 protein (PMID 37023972)
- Omeprazole inhibits the reaction [Ethanol results in decreased activity of SOD1 protein] (PMID 28849987)
- Starch inhibits the reaction [Ethanol results in decreased activity of SOD1 protein] (PMID 28849987)
- [Zinc deficiency co-treated with Ethanol] results in decreased expression of SOD1 protein (PMID 24155903)
- Deferoxamine inhibits the reaction [SOD2 protein affects the reaction [Ethanol results in increased abundance of Iron]] (PMID 19063909)
- SOD2 protein affects the reaction [Ethanol results in decreased expression of TFAM protein] (PMID 19063909)
- SOD2 protein affects the reaction [Ethanol results in increased abundance of Iron] (PMID 19063909)
- Ethanol affects the expression of and affects the splicing of SORBS1 mRNA (PMID 30319688)
- [Carbon Tetrachloride co-treated with Ethanol] results in increased expression of SORL1 mRNA (PMID 30517762)
- [Carbon Tetrachloride co-treated with Ethanol] results in decreased expression of SORT1 mRNA (PMID 30517762)
- Carbon Tetrachloride promotes the reaction [Ethanol results in decreased expression of SOX9 protein] (PMID 28285099)
- [Ethanol co-treated with Carbon Tetrachloride] results in decreased methylation of SOX9 promoter (PMID 28285099)
- [Ethanol co-treated with Carbon Tetrachloride] results in increased expression of SOX9 mRNA (PMID 28285099)
- Ethanol affects the expression of and affects the splicing of SPAG9 mRNA (PMID 30319688)
- Ethanol affects the expression of and affects the splicing of SPARCL1 mRNA (PMID 30319688)
- Ethanol affects the expression of and affects the splicing of SPATA13 mRNA (PMID 30319688)
- Ethanol affects the expression of and affects the splicing of SPEG mRNA (PMID 30319688)
- [Carbon Tetrachloride co-treated with Ethanol] results in decreased expression of SPHK2 mRNA (PMID 30517762)
- Ethanol affects the expression of and affects the splicing of SPOCK2 mRNA (PMID 30319688)
- [Carbon Tetrachloride co-treated with Ethanol] results in increased expression of SPP1 mRNA (PMID 30517762)
- lipopolysaccharide, Escherichia coli O111 B4 promotes the reaction [Ethanol results in increased expression of SPP1 protein] (PMID 18703563)
- Ethanol affects the expression of and affects the splicing of SPRED1 mRNA (PMID 30319688)
- Ethanol affects the expression of and affects the splicing of SPTAN1 mRNA (PMID 30319688)
- Ethanol affects the expression of and affects the splicing of SPTB mRNA (PMID 30319688)
- Ethanol affects the expression of and affects the splicing of SPTBN1 mRNA (PMID 30319688)
- Ethanol affects the expression of and affects the splicing of SPTBN2 mRNA (PMID 30319688)
- Ethanol affects the expression of and affects the splicing of SPTBN4 mRNA (PMID 30319688)
- 3-methyladenine inhibits the reaction [Ethanol results in decreased expression of SQSTM1 protein] (PMID 36708882)
- Dactinomycin inhibits the reaction [Ethanol results in decreased expression of SQSTM1 protein] (PMID 24095927)
- dihydromyricetin promotes the reaction [Ethanol results in increased expression of SQSTM1 protein] (PMID 28419832)
- Ethanol promotes the reaction [Mirtazapine results in increased expression of SQSTM1 protein] (PMID 35066094)
- pterostilbene inhibits the reaction [Ethanol results in increased expression of SQSTM1 protein] (PMID 34405320)
- Sirolimus promotes the reaction [Ethanol results in decreased expression of SQSTM1 protein] (PMID 36708882)
- Thymol inhibits the reaction [Ethanol results in increased expression of SQSTM1 protein] (PMID 36535314)
- [Wortmannin co-treated with Ethanol] results in increased expression of SQSTM1 protein (PMID 22459179)
- 5,7-dihydroxy-6-methoxy-2-phenylchromen-4-one inhibits the reaction [Ethanol results in increased expression of SREBF1 protein] (PMID 29476730)
- 5-aminoisoquinolinone inhibits the reaction [Ethanol results in increased expression of SREBF1 mRNA] (PMID 27984176)
- acanthoic acid inhibits the reaction [Ethanol results in increased expression of SREBF1 mRNA] (PMID 28964808)
- acanthoic acid inhibits the reaction [Ethanol results in increased expression of SREBF1 protein] (PMID 28964808)
- allyl sulfide inhibits the reaction [Ethanol results in increased expression of SREBF1 protein] (PMID 22138249)
- diallyl disulfide inhibits the reaction [Ethanol results in increased expression of SREBF1 protein] (PMID 35526736)
- [Dietary Fats co-treated with Cholesterol, Dietary co-treated with Dietary Sucrose co-treated with Fructose co-treated with Ethanol] results in increased expression of SREBF1 protein (PMID 37271273)
- [Dietary Fats deficiency co-treated with Ethanol] results in increased expression of SREBF1 protein (PMID 12036955)
- Ethanol results in increased expression of and results in increased cleavage of SREBF1 protein (PMID 29317476)
- N-(oxo-5,6-dihydrophenanthridin-2-yl)-N,N-dimethylacetamide hydrochloride inhibits the reaction [Ethanol results in increased expression of and results in increased cleavage of SREBF1 protein] (PMID 29317476)
- N-(oxo-5,6-dihydrophenanthridin-2-yl)-N,N-dimethylacetamide hydrochloride inhibits the reaction [Ethanol results in increased expression of SREBF1 mRNA] (PMID 27984176, 29317476)
- [Palmitic Acid co-treated with Ethanol] results in increased expression of SREBF1 mRNA (PMID 37271273)
- pirinixic acid inhibits the reaction [Ethanol results in increased expression of SREBF1 mRNA] (PMID 18620774)
- Resveratrol inhibits the reaction [Ethanol results in increased expression of SREBF1 protein] (PMID 18755807)
- Rosiglitazone inhibits the reaction [Ethanol results in decreased expression of SREBF1 mRNA] (PMID 22173916)
- tetramethylpyrazine inhibits the reaction [Ethanol results in increased expression of SREBF1 mRNA] (PMID 27837167)
- tetramethylpyrazine inhibits the reaction [Ethanol results in increased expression of SREBF1 protein] (PMID 27837167)
- withaferin A inhibits the reaction [Ethanol results in increased expression of SREBF1 mRNA] (PMID 34995708)
- withaferin A inhibits the reaction [Ethanol results in increased expression of SREBF2 mRNA] (PMID 34995708)
- Ethanol affects the expression of and affects the splicing of SRI mRNA (PMID 30319688)
- Ethanol affects the expression of and affects the splicing of SRRT mRNA (PMID 30319688)
- Ethanol affects the expression of and affects the splicing of SRSF3 mRNA (PMID 30319688)
- Ethanol affects the expression of and affects the splicing of SRSF5 mRNA (PMID 30319688)
- Ethanol affects the expression of and affects the splicing of SRSF7 mRNA (PMID 30319688)
- [Carbon Tetrachloride co-treated with Ethanol] results in increased expression of SSPN mRNA (PMID 30517762)
- Ethanol affects the expression of and affects the splicing of SSR3 mRNA (PMID 30319688)
- [Carbon Tetrachloride co-treated with Ethanol] results in decreased expression of ST3GAL3 mRNA (PMID 30517762)
- Ethanol affects the expression of and affects the splicing of STAG2 mRNA (PMID 30319688)
- Ethanol affects the expression of and affects the splicing of STIP1 mRNA (PMID 30319688)
- acanthoic acid inhibits the reaction [Ethanol results in decreased phosphorylation of STK11 protein] (PMID 28964808)
- thymoquinone inhibits the reaction [Ethanol results in decreased expression of STK11 protein] (PMID 27688165)
- thymoquinone inhibits the reaction [Ethanol results in decreased expression of STK11 protein modified form] (PMID 27688165)
- [Carbon Tetrachloride co-treated with Ethanol] results in increased expression of STK39 mRNA (PMID 30517762)
- Ethanol affects the expression of and affects the splicing of STX6 mRNA (PMID 30319688)
- Ethanol affects the expression of and affects the splicing of STX7 mRNA (PMID 30319688)
- Ethanol affects the expression of and affects the splicing of SUB1 mRNA (PMID 30319688)
- Ethanol affects the expression of and affects the splicing of SUCLA2 mRNA (PMID 30319688)
- Ethanol affects the expression of and affects the splicing of SUPT5 mRNA (PMID 30319688)
- Ethanol affects the expression of and affects the splicing of SUPT6 mRNA (PMID 30319688)
- Ethanol affects the expression of and affects the splicing of SV2B mRNA (PMID 30319688)
- Ethanol affects the expression of and affects the splicing of SYF2 mRNA (PMID 30319688)
- Ethanol affects the expression of and affects the splicing of SYMPK mRNA (PMID 30319688)
- Ethanol affects the expression of and affects the splicing of SYN1 mRNA (PMID 30319688)
- Ethanol affects the expression of and affects the splicing of SYN2 mRNA (PMID 30319688)
- Ethanol affects the expression of and affects the splicing of SYNGR1 mRNA (PMID 30319688)
- Ethanol affects the expression of and affects the splicing of SYNJ2 mRNA (PMID 30319688)
- [Ethanol co-treated with High Fructose Corn Syrup co-treated with lard] results in decreased expression of SYP protein (PMID 37054933)
- m-trifluoromethyl-diphenyl diselenide inhibits the reaction [[Ethanol co-treated with High Fructose Corn Syrup co-treated with lard] results in decreased expression of SYP protein] (PMID 37054933)
- Ethanol affects the expression of and affects the splicing of SYT1 mRNA (PMID 30319688)
- TAOK3 gene mutant form results in decreased susceptibility to Ethanol (PMID 23227189)
- Ethanol affects the expression of and affects the splicing of TBC1D22B mRNA (PMID 30319688)
- Ethanol affects the expression of and affects the splicing of TBC1D24 mRNA (PMID 30319688)
- Ethanol affects the expression of and affects the splicing of TBC1D9B mRNA (PMID 30319688)
- Ethanol affects the expression of and affects the splicing of TBKBP1 mRNA (PMID 30319688)
- Ethanol affects the expression of and affects the splicing of TCEAL3 mRNA (PMID 30319688)
- Ethanol affects the expression of and affects the splicing of TCF25 mRNA (PMID 30319688)
- Ethanol affects the expression of and affects the splicing of TCF4 mRNA (PMID 30319688)
- [Carbon Tetrachloride co-treated with Ethanol] results in increased expression of TCIRG1 mRNA (PMID 30517762)
- Ethanol affects the expression of and affects the splicing of TEF mRNA (PMID 30319688)
- Ethanol affects the expression of and affects the splicing of TELO2 mRNA (PMID 30319688)
- [Iron co-treated with Ethanol] results in increased expression of TFRC mRNA (PMID 24569067)
- Quercetin inhibits the reaction [Ethanol results in increased expression of TFRC mRNA] (PMID 24569067)
- Quercetin inhibits the reaction [[Iron co-treated with Ethanol] results in increased expression of TFRC mRNA] (PMID 24569067)
- [Dietary Fats co-treated with Cholesterol, Dietary co-treated with Dietary Sucrose co-treated with Fructose co-treated with Ethanol] results in increased expression of TGFB1 protein (PMID 37271273)
- [Ethanol co-treated with Carbon Tetrachloride co-treated with 4-O-methylhonokiol] results in increased expression of TGFB1 mRNA (PMID 28689299)
- [Ethanol co-treated with Thioacetamide] results in increased expression of TGFB1 mRNA (PMID 21863215)
- Ethanol promotes the reaction [Mirtazapine results in increased expression of TGFB1 mRNA] (PMID 35066094)
- [Palmitic Acid co-treated with Ethanol] results in increased secretion of TGFB1 protein (PMID 37271273)
- Resveratrol inhibits the reaction [Ethanol results in increased activity of TGFB1 protein] (PMID 21086752)
- Vitamin E inhibits the reaction [Ethanol results in increased activity of TGFB1 protein] (PMID 21086752)
- [Dietary Fats co-treated with Cholesterol, Dietary co-treated with Dietary Sucrose co-treated with Fructose co-treated with Ethanol] results in increased expression of TGFBR2 mRNA (PMID 37271273)
- [Dietary Fats co-treated with Cholesterol, Dietary co-treated with Dietary Sucrose co-treated with Fructose co-treated with Ethanol] results in increased expression of TGFBR2 protein (PMID 37271273)
- [Carbon Tetrachloride co-treated with Ethanol] results in increased expression of TGM2 mRNA (PMID 30517762)
- Ethanol promotes the reaction [[manganese chloride results in increased abundance of Manganese] which results in decreased expression of TH protein] (PMID 34590183)
- Ethanol promotes the reaction [mephedrone results in decreased expression of TH protein] (PMID 26747301)
- [Carbon Tetrachloride co-treated with Ethanol] results in increased expression of THBS1 mRNA (PMID 30517762)
- [Carbon Tetrachloride co-treated with Ethanol] results in increased expression of THBS4 mRNA (PMID 30517762)
- Ethanol affects the expression of and affects the splicing of THRB mRNA (PMID 30319688)
- Ethanol affects the expression of and affects the splicing of THY1 mRNA (PMID 30319688)
- Ethanol affects the expression of and affects the splicing of TIAM1 mRNA (PMID 30319688)
- acanthoic acid inhibits the reaction [Ethanol results in increased expression of TIMP1 mRNA] (PMID 28964808)
- acanthoic acid inhibits the reaction [Ethanol results in increased expression of TIMP1 protein] (PMID 28964808)
- [Dietary Fats co-treated with Cholesterol, Dietary co-treated with Dietary Sucrose co-treated with Fructose co-treated with Ethanol] results in increased expression of TIMP1 mRNA (PMID 37271273)
- [Ethanol co-treated with Thioacetamide] results in increased expression of TIMP1 mRNA (PMID 21863215)
- [Thioacetamide co-treated with Ethanol] results in increased expression of TIMP1 protein (PMID 16780996)
- Ethanol promotes the reaction [Galactose results in decreased expression of TJP1 protein] (PMID 33516661)
- [ethylene dichloride co-treated with Ethanol] results in decreased expression of TJP1 mRNA (PMID 30664321)
- [ethylene dichloride co-treated with Ethanol] results in decreased expression of TJP1 protein (PMID 30664321)
- kaempferol inhibits the reaction [Ethanol results in decreased expression of TJP1 protein] (PMID 31785310)
- [lipopolysaccharide, E coli O55-B5 co-treated with Ethanol] results in decreased expression of TJP1 protein (PMID 33516661)
- sodium propionate inhibits the reaction [Ethanol results in decreased expression of TJP1 protein] (PMID 35639301)
- Ethanol affects the expression of and affects the splicing of TLE5 mRNA (PMID 30319688)
- Ethanol affects the expression of and affects the splicing of TLK2 mRNA (PMID 30319688)
- Ethanol affects the expression of and affects the splicing of TLN2 mRNA (PMID 30319688)
- [Carbon Tetrachloride co-treated with Ethanol] results in increased expression of TLR13 mRNA (PMID 30517762)
- [Carbon Tetrachloride co-treated with Ethanol] results in increased expression of TLR4 mRNA (PMID 30517762)
- cobaltiprotoporphyrin inhibits the reaction [Ethanol results in increased expression of TLR4 mRNA] (PMID 24946281)
- [Ethanol co-treated with isopentyl alcohol] promotes the reaction [TLR4 results in increased susceptibility to Acetaminophen] (PMID 16439473)
- [Fructose co-treated with Ethanol] results in increased expression of TLR4 mRNA (PMID 26858005)
- rhoifolin inhibits the reaction [Ethanol results in increased expression of TLR4 protein] (PMID 35685625)
- TLR4 gene mutant form inhibits the reaction [Ethanol results in increased expression of TNF mRNA] (PMID 23500890)
- TLR4 gene mutant form inhibits the reaction [Ethanol results in increased expression of TNF protein] (PMID 23500890)
- TLR4 results in increased susceptibility to Ethanol (PMID 16439473)
- [Carbon Tetrachloride co-treated with Ethanol] results in decreased expression of TLR5 mRNA (PMID 30517762)
- [Carbon Tetrachloride co-treated with Ethanol] results in increased expression of TLR6 mRNA (PMID 30517762)
- Ethanol affects the expression of and affects the splicing of TMBIM6 mRNA (PMID 30319688)
- Ethanol affects the expression of and affects the splicing of TMED9 mRNA (PMID 30319688)
- Ethanol affects the expression of and affects the splicing of TMEM132A mRNA (PMID 30319688)
- Ethanol affects the expression of and affects the splicing of TMEM151B mRNA (PMID 30319688)
- Ethanol affects the expression of and affects the splicing of TMEM41B mRNA (PMID 30319688)
- Ethanol affects the expression of and affects the splicing of TMEM59 mRNA (PMID 30319688)
- Ethanol affects the expression of and affects the splicing of TMX4 mRNA (PMID 30319688)
- 1,3,5,6-tetrahydroxyxanthone inhibits the reaction [Ethanol results in increased expression of TNF protein] (PMID 27545833)
- 5,7-dihydroxy-6-methoxy-2-phenylchromen-4-one inhibits the reaction [Ethanol results in increased expression of TNF protein] (PMID 29476730)
- 5-aminoisoquinolinone inhibits the reaction [Ethanol results in increased expression of TNF mRNA] (PMID 27984176)
- allyl sulfide inhibits the reaction [[ethylene dichloride co-treated with Ethanol] results in increased expression of TNF protein] (PMID 37150348)
- AM6545 inhibits the reaction [Ethanol results in increased expression of TNF mRNA] (PMID 39251147)
- BAY 60-6583 inhibits the reaction [Ethanol results in increased expression of TNF mRNA] (PMID 35143882)
- BAY 60-6583 inhibits the reaction [Ethanol results in increased expression of TNF protein] (PMID 35143882)
- boldine inhibits the reaction [[Ethanol co-treated with Hydrochloric Acid] results in increased expression of TNF protein] (PMID 32531310)
- Cannabidiol inhibits the reaction [Ethanol results in increased expression of TNF mRNA] (PMID 28935932)
- Cannabidiol inhibits the reaction [Ethanol results in increased expression of TNF protein] (PMID 28935932)
- chelerythrine inhibits the reaction [Ethanol results in increased expression of TNF protein] (PMID 24300194)
- Chlormethiazole inhibits the reaction [Ethanol results in increased expression of TNF protein] (PMID 24892905)
- cobaltiprotoporphyrin inhibits the reaction [Ethanol promotes the reaction [Lipopolysaccharides results in increased expression of TNF mRNA]] (PMID 20052772)
- cobaltiprotoporphyrin inhibits the reaction [Ethanol results in increased expression of TNF mRNA] (PMID 24946281)
- costunolide inhibits the reaction [Ethanol results in increased expression of TNF protein] (PMID 26970604)
- dehydrocostus lactone inhibits the reaction [Ethanol results in increased expression of TNF protein] (PMID 26970604)
- Dexmedetomidine inhibits the reaction [Ethanol results in increased expression of TNF mRNA] (PMID 31954762)
- diallyl disulfide inhibits the reaction [[Ethanol co-treated with Lipopolysaccharides] results in increased secretion of TNF protein] (PMID 35526736)
- diallyl disulfide inhibits the reaction [Ethanol results in increased secretion of TNF protein] (PMID 35526736)
- [Dietary Fats co-treated with Cholesterol, Dietary co-treated with Dietary Sucrose co-treated with Fructose co-treated with Ethanol] results in increased expression of TNF protein (PMID 37271273)
- dioscin inhibits the reaction [Ethanol results in increased expression of TNF mRNA] (PMID 24146112)
- [Ethanol co-treated with Carbon Tetrachloride co-treated with 4-O-methylhonokiol] results in increased expression of TNF mRNA (PMID 28689299)
- [Ethanol co-treated with Dietary Fats co-treated with 5-aminoisoquinolinone] results in decreased expression of TNF mRNA (PMID 27984176)
- [Ethanol co-treated with Dietary Fats co-treated with N-(oxo-5,6-dihydrophenanthridin-2-yl)-N,N-dimethylacetamide hydrochloride] results in decreased expression of TNF mRNA (PMID 27984176)
- [Ethanol co-treated with Dietary Fats co-treated with olaparib] results in decreased expression of TNF mRNA (PMID 27984176)
- [Ethanol co-treated with Dietary Fats] results in increased expression of TNF protein (PMID 35863473)
- [Ethanol co-treated with High Fructose Corn Syrup co-treated with lard] results in increased expression of TNF protein (PMID 37054933)
- [Ethanol co-treated with Hydrochloric Acid] results in increased expression of TNF protein (PMID 25478868, 32531310)
- [Ethanol co-treated with isopentyl alcohol co-treated with Acetaminophen] results in increased expression of TNF protein (PMID 16439473)
- [Ethanol co-treated with Lipopolysaccharides] results in increased expression of TNF mRNA (PMID 31711802)
- [Ethanol co-treated with Lipopolysaccharides] results in increased expression of TNF protein (PMID 31711802)
- [Ethanol co-treated with Lipopolysaccharides] results in increased secretion of TNF protein (PMID 35526736)
- [Ethanol co-treated with Thioacetamide] results in increased expression of TNF mRNA (PMID 21863215)
- Ethanol inhibits the reaction [lipopolysaccharide, Escherichia coli O111 B4 results in increased expression of TNF mRNA] (PMID 22319556)
- Ethanol inhibits the reaction [lipopolysaccharide, Escherichia coli O111 B4 results in increased secretion of TNF protein] (PMID 22319556)
- Ethanol inhibits the reaction [Poly I-C results in increased expression of TNF mRNA] (PMID 22319556)
- Ethanol inhibits the reaction [Poly I-C results in increased expression of TNF protein] (PMID 19500611)
- Ethanol inhibits the reaction [Poly I-C results in increased secretion of TNF protein] (PMID 22319556)
- Ethanol promotes the reaction [Hydroxamic Acids analog promotes the reaction [Dimethyl Sulfoxide inhibits the reaction [Poly I-C results in increased secretion of TNF protein]]] (PMID 22319556)
- Ethanol promotes the reaction [Lipopolysaccharides results in increased expression of TNF mRNA] (PMID 20052772)
- Ethanol results in increased expression of and results in increased secretion of TNF protein (PMID 25927324, 29317476, 35143882)
- [ethylene dichloride co-treated with Ethanol] results in increased expression of TNF protein (PMID 37150348)
- Fructose promotes the reaction [Ethanol results in increased expression of TNF mRNA] (PMID 26858005)
- glutinol inhibits the reaction [Ethanol results in increased expression of TNF protein] (PMID 37939858)
- [lard co-treated with Ethanol co-treated with High Fructose Corn Syrup] results in increased expression of TNF protein (PMID 37023972)
- m-trifluoromethyl-diphenyl diselenide inhibits the reaction [[Ethanol co-treated with High Fructose Corn Syrup co-treated with lard] results in increased expression of TNF protein] (PMID 37054933)
- m-trifluoromethyl-diphenyl diselenide inhibits the reaction [[lard co-treated with Ethanol co-treated with High Fructose Corn Syrup] results in increased expression of TNF protein] (PMID 37023972)
- N-(oxo-5,6-dihydrophenanthridin-2-yl)-N,N-dimethylacetamide hydrochloride inhibits the reaction [Ethanol results in increased expression of and results in increased secretion of TNF protein] (PMID 29317476)
- N-(oxo-5,6-dihydrophenanthridin-2-yl)-N,N-dimethylacetamide hydrochloride inhibits the reaction [Ethanol results in increased expression of TNF mRNA] (PMID 27984176)
- olaparib inhibits the reaction [Ethanol results in increased expression of TNF protein] (PMID 29317476)
- Omeprazole inhibits the reaction [Ethanol results in increased expression of TNF protein] (PMID 26970604)
- [Palmitic Acid co-treated with Ethanol] results in increased expression of TNF mRNA (PMID 37271273)
- [Palmitic Acid co-treated with Ethanol] results in increased secretion of TNF protein (PMID 37271273)
- Pentoxifylline inhibits the reaction [Ethanol results in increased expression of TNF protein] (PMID 16317704)
- platycodin D inhibits the reaction [Ethanol results in increased expression of and results in increased secretion of TNF protein] (PMID 25927324)
- pterostilbene inhibits the reaction [Ethanol results in increased secretion of TNF protein] (PMID 34405320)
- Resveratrol inhibits the reaction [Ethanol results in increased activity of TNF protein] (PMID 21086752)
- rhoifolin inhibits the reaction [Ethanol results in increased secretion of TNF protein] (PMID 35685625)
- Rosiglitazone inhibits the reaction [Ethanol results in increased expression of TNF mRNA] (PMID 22173916)
- rucaparib inhibits the reaction [Ethanol results in increased expression of TNF protein] (PMID 29317476)
- sodium boranocarbonate inhibits the reaction [Ethanol results in increased expression of TNF mRNA] (PMID 24946281)
- tetramethylpyrazine inhibits the reaction [Ethanol results in increased expression of TNF protein] (PMID 27837167)
- Thalidomide inhibits the reaction [[Ethanol co-treated with Hydrochloric Acid] results in increased expression of TNF protein] (PMID 25478868)
- torularhodin inhibits the reaction [Ethanol results in increased expression of TNF protein] (PMID 31374322)
- tricarbonyldichlororuthenium (II) dimer inhibits the reaction [Ethanol results in increased expression of TNF mRNA] (PMID 23994557)
- tricarbonyldichlororuthenium (II) dimer inhibits the reaction [Ethanol results in increased expression of TNF protein] (PMID 23994557)
- Vitamin E inhibits the reaction [Ethanol results in increased activity of TNF protein] (PMID 21086752)
- Zinc Sulfate inhibits the reaction [Ethanol results in increased expression of TNF protein] (PMID 15920153)
- [Carbon Tetrachloride co-treated with Ethanol] results in increased expression of TNFAIP8L2 mRNA (PMID 30517762)
- [Carbon Tetrachloride co-treated with Ethanol] results in increased expression of TNFRSF10B mRNA (PMID 30517762)
- [Zinc deficiency co-treated with Ethanol] results in increased expression of TNFRSF1A protein (PMID 24155903)
- Genistein promotes the reaction [Ethanol results in increased expression of TNFSF11 mRNA] (PMID 24872432)
- Genistein promotes the reaction [Ethanol results in increased expression of TNFSF11 protein] (PMID 24872432)
- Vitamin D inhibits the reaction [Ethanol results in increased expression of TNFSF11 mRNA] (PMID 22892342)
- [Carbon Tetrachloride co-treated with Ethanol] results in decreased expression of TOB1 mRNA (PMID 30517762)
- 4-hydroxy-3-(4-(2-hydroxyphenyl)phenyl)-6-oxo-7H-thieno(2,3-b)pyridine-5-carbonitrile promotes the reaction [Ethanol results in increased expression of TP53 protein] (PMID 39521100)
- dorsomorphin inhibits the reaction [Ethanol results in increased expression of TP53 protein] (PMID 39521100)
- Ethanol results in increased expression of and results in increased phosphorylation of TP53 protein (PMID 27270636)
- SB 203580 inhibits the reaction [Ethanol results in increased expression of and results in increased phosphorylation of TP53 protein] (PMID 27270636)
- Sirolimus promotes the reaction [Ethanol results in increased expression of TP53 protein] (PMID 39521100)
- Starch inhibits the reaction [Ethanol results in increased expression of TP53 mRNA] (PMID 28849987)
- Ethanol affects the expression of and affects the splicing of TPD52 mRNA (PMID 30319688)
- Ethanol promotes the reaction [mephedrone results in decreased expression of TPH2 protein] (PMID 26747301)
- Fructose inhibits the reaction [Ethanol results in increased expression of TRAF6 protein] (PMID 26858005)
- Fructose promotes the reaction [Ethanol results in increased expression of TRAF6 mRNA] (PMID 26858005)
- Ethanol affects the expression of and affects the splicing of TRAK1 mRNA (PMID 30319688)
- Ethanol affects the expression of and affects the splicing of TRAP1 mRNA (PMID 30319688)
- [Carbon Tetrachloride co-treated with Ethanol] results in increased expression of TREML2 mRNA (PMID 30517762)
- Ethanol affects the expression of and affects the splicing of TRERF1 mRNA (PMID 30319688)
- Ethanol affects the expression of and affects the splicing of TRIB1 mRNA (PMID 30319688)
- [Carbon Tetrachloride co-treated with Ethanol] results in increased expression of TRIM16 mRNA (PMID 30517762)
- Ethanol affects the expression of and affects the splicing of TRIM44 mRNA (PMID 30319688)
- Ethanol affects the expression of and affects the splicing of TRIM9 mRNA (PMID 30319688)
- Ethanol affects the expression of and affects the splicing of TRIO mRNA (PMID 30319688)
- [Dietary Fats co-treated with Cholesterol, Dietary co-treated with Dietary Sucrose co-treated with Fructose co-treated with Ethanol] results in increased expression of TRP53 mRNA (PMID 37271273)
- dioscin inhibits the reaction [Ethanol results in increased expression of TRP53 protein] (PMID 24146112)
- Ethanol affects the expression of and affects the splicing of TRRAP mRNA (PMID 30319688)
- Ethanol affects the expression of and affects the splicing of TSC22D1 mRNA (PMID 30319688)
- Ethanol affects the expression of and affects the splicing of TSNAX mRNA (PMID 30319688)
- Ethanol affects the expression of and affects the splicing of TSPAN13 mRNA (PMID 30319688)
- Ethanol affects the expression of and affects the splicing of TSPAN3 mRNA (PMID 30319688)
- Ethanol affects the expression of and affects the splicing of TSPAN7 mRNA (PMID 30319688)
- Ethanol affects the expression of and affects the splicing of TTBK1 mRNA (PMID 30319688)
- Ethanol affects the expression of and affects the splicing of TTLL7 mRNA (PMID 30319688)
- Ethanol affects the expression of and affects the splicing of TTYH1 mRNA (PMID 30319688)
- Ethanol affects the expression of and affects the splicing of TUBA1A mRNA (PMID 30319688)
- Ethanol affects the expression of and affects the splicing of TUBA1B mRNA (PMID 30319688)
